Pathway figure: Regulation of Wnt Signaling by Protocadherins
Paper: Regulation of Wnt Signaling by Protocadherins. Kar Men Mah, et al. Semin Cell Dev Biol. ;69:158-171. PMC5586504, Figure 1
Automatic matches of the figure's words to Homo sapiens gene names (unchecked): LRP5, LRP6, AXIN1, APC, GSK3B, RAC1, DAAM1, CTNNB1, CDC42, NLK, RYK

Caption: A and B: Canonical (β-catenin-dependent) pathway. In the “Wnt-OFF” state (A), β-catenin levels are kept low in the cytoplasm by the action of the “destruction complex”. GSK3β phosphorylates β-catenin, which targets it for desctruction by the proteasome. Wnt binding to Frizzled and Lrp5/6 co-receptors results in disruption of the destruction complex, allowing β-catenin to accumulate in the cytoplasm. β-catenin can then translocate to the nucleus and promote the activation of Wnt target genes by displacing co-repressors, and recruiting co-activators, of TCF/Lef. C: Wnt/PCP pathway. Binding of Wnt to Frizzled and ROR or Ryk co-receptors leads to recruitment of Dvl, which can act through Rac1 or Daam1 to initate changes in cytoskeletal dynamics important for cell orientation and movement. D: Wnt/Ca2+pathway. Wnt binding and recruitment of Dvl leads to activation of PLC, which cleaves PIP2 to generate IP3 and DAG. This leads to release of Ca2+ from intracellular stores, and downstream signaling through a number of Ca2+-dependent kinases and phosphatases.
